Pathway figure: A diagram that outlines the potential biochemical mechanisms of the action of liraglutide
Paper: Liraglutide reduces oxidized LDL-induced oxidative stress and fatty degeneration in Raw 264.7 cells involving the AMPK/SREBP1 pathway. Yan-Gui Wang, et al. J Geriatr Cardiol. 2015 Jul;12(4):410-416. PMC4554794, Figure 7
Text mining of the figure suggests these Homo sapiens genes: PRKAA2, PRKAG3, PRKAA1, PRKAG1, PRKAB1, PRKAB2, SREBF1, PRKAG2

Caption: AMPK: AMP-activated protein kinase; SREBP1: sterol regulatory element binding transcription factor 1.
